LPS lipid A biosynthesis in Chromohalobacter israelensis (strain ATCC BAA-138 / DSM 3043 / CIP 106854 / NCIMB 13768 / 1H11) (Chromohalobacter salexigens)

Class: Bacterial outer membrane biogenesis

Member: Bifunctional protein GlmU, gene glmU (Csal_3282), UniProt Q1QSD2, EC 2.7.7.23, 2.3.1.157
  alpha-D-glucosamine 1-phosphate + acetyl-CoA = N-acetyl-alpha-D-glucosamine 1-phosphate + CoA + H(+) [RHEA:13725]
  N-acetyl-alpha-D-glucosamine 1-phosphate + UTP + H(+) = UDP-N-acetyl-alpha-D-glucosamine + diphosphate [RHEA:13509]
  Cofactors: Mg(2+)
  Location: Cytoplasm
  Evidence for the pathway: by sequence model
Member: Lipid-A-disaccharide synthase, gene lpxB (Csal_0576), UniProt Q1R020, EC 2.4.1.182
  a lipid X + a UDP-2-N,3-O-bis[(3R)-3-hydroxyacyl]-alpha-D-glucosamine = a lipid A disaccharide + UDP + H(+) [RHEA:67828]
  Function: Condensation of UDP-2,3-diacylglucosamine and 2,3-diacylglucosamine-1-phosphate to form lipid A disaccharide, a precursor of lipid A, a phosphorylated glycolipid that anchors the lipopolysaccharide to the outer membrane of the cell.
  Evidence for the pathway: by sequence model
Member: UDP-3-O-acylglucosamine N-acyltransferase, gene lpxD (Csal_0573), UniProt Q1R023, EC 2.3.1.191
  a UDP-3-O-[(3R)-3-hydroxyacyl]-alpha-D-glucosamine + a (3R)-hydroxyacyl-[ACP] = a UDP-2-N,3-O-bis[(3R)-3-hydroxyacyl]-alpha-D-glucosamine + holo-[ACP] + H(+) [RHEA:53836]
  Function: Catalyzes the N-acylation of UDP-3-O-acylglucosamine using 3-hydroxyacyl-ACP as the acyl donor. Is involved in the biosynthesis of lipid A, a phosphorylated glycolipid that anchors the lipopolysaccharide to the outer membrane of the cell.
  Evidence for the pathway: by sequence model
